Physiome JSim model: FullXO_0

MODEL NUMBER: 0323 MODEL NAME: FullXO SHORT DESCRIPTION: Two sequential, first-order enzymatic reactions S <--> P with substrates binding to enzymes, and reversible product formation. Reactions facilitated by a single enzyme, Xanthine Oxidase. END of program kfX 100 3.113E4 offrate = KdX*kfX = 100*4.9 = 490/s KdX 4.962 2.117 Apparent KmX = (kbX +kpfX)/kfX = (490 +0.71)/100 = 4.91 uM kpfX 0.7133 .0095 Ostensible VmaxX = Etot*kpfX = 2.7*0.71 uM/s. assuming kfX to be instantaneous, but it is in series with the binding process kfX and is slowed by it =1.92 uM/s. VmaxbH = (kbH + kpfH)/kpbH VmaxbX = (kbX + kpfX)/kpbX
FIGURE: This model represents a series of single enzyme reversible reactions for the sequence: Hx <-> Xa <-> U as for Hx, Xa, and UA in endothelial cells
kfH --> kpfH --> KdH = kbH/kfH Hx + E <-----------> EHx <-----------> Xa + E <-- kbH <-- kpbH Kp1 = kpb1/kpf1
kfX --> kpfX --> KdX = kbX/kfX Xa + E <-----------> EXa <-----------> Ua + E <-- kbX <-- kpbX KpX = kpbX/kpfX
The step Xa <-> Ua uses the same enzyme as does Hx <-> Xa, xanthine oxidase. For enzyme, it's occupancy is by either Hx or Xa but not both. The code allows different affinities for the two substrates and different binding rates.
where:
VfmaxH = Etot * kpfH // forward Vmax VbmaxH = Etot * kbH // backward Vmax KmH = (kbH + kpfH) / (kfH) // Km for forward Hx reaction KpH = kpfH / kpbH // Km for backward Hx reaction VfmaxX = Etot * kpfX // forward Vmax VbmaxX = Etot * kbX // backward Vmax KmX = (kbX + kpfX) / (kfX) // Km for forward Xa reaction KpX = kpfX / kpbX // Km for backward Xa reaction
DETAILED DESCRIPTION: Bidirectional fluxes Hx <--> Xa <--> Ua facilitated by a single enzyme, Xanthine Oxidase (EC# 1.7.3.2), in a hyperoxic medium at pH 8, so it is oxidative. The equations are standard reactions, forward and backward, so the concentration changes are driven by the NET flux through each reaction. The enzyme is assumed to bind only 1 substrate at a time, so all three of Hx, Xa and Ua compete for the single site.
The optimization strategy is to have two models operating simultaneously, the first one to fit the data of Fig 4 (Hx->xa->Ua) of Escribano88, and the second to fit the data of Fig 5(Xa->Ua). Both models use the identical parameters, The optimizer minimizes the RMS error for five (5) data curves at once, thereby providing an overall best estimate of the parameters. This strategy maximizes the ratio of data to parameters and narrows the confidence limits on the parameters.
The inhibitory action of Ua was found by Escribano et al (1988) in a set of inital velocity experiments, showing an apparent Ki, they report, of 178 uM, but no data were provided. As an exercise, set up this model to show a set of initial consumptions of Xa at varied background levels of Ua. Alternatively, add a new variable for tracer Ua to be produced from tracer Xa and show initial rates of production of tracer Ua.
A conservation test is provided by: Uacons = Hx0 + Xa0 + Ua0 - Hx - Xa - EHx - EXa; where the Test is that Uacons should = Ua.
SHORTCOMINGS/GENERAL COMMENTS: The model assumes high rates of reversibility ES <--> EP, considering them as the same complex and does not define any mechanism for their interconversion.
RELATED MODELS: One enzyme - two substrate models: M-M2Substrate_irreversible (model #0320) MM2Substrate_product_inhibited (Model #0321) Vfnet_MM2substrate_reversible (Model #0322) FullXO (Model #0323) FourXO, 4 xanthine oxidase models together (Model #0324) Comp1EnzReact4 (Model #275)
One enzyme - one substrate models: Aspirin Clearance (model #280) One_Enzymatic_Reversible (Model #130) PG_Isomerase (Model #271) Progress3.MM (Model #270)
KEY WORDS: Transport Physiology, Chemical Reaction Enzymes, Enzymatic Reaction, Single Enzyme, Reversible, Michaelis-Menten Kinetics, Briggs-Haldane Kinetics, Publication, Data, reproducible, matlab
REFERENCES: Bassingthwaighte James B., Chinn Tamara Meiko, Re-examining Michaelis-Menten enzyme kinetics for xanthine oxidase, Adv Physiol Educ 37: 37-48, 2013
Bassingthwaighte JB.: Enzymes and Metabolic Reactions, Chapter 10 in "Transport and Reactions in Biological Systems", Pages 7-8
Escribano J, Garcia-Canovas F, and Garcia-Carmona F. A kinetic study of of hypoxanthine oxidation by milk xanthine oxidase. Biochem J. 254: 829-833, 1988.
Schwartz LM, Bukowski TR, Revkin JH, and Bassingthwaighte JB. Cardiac endothelial transport and metabolism of adenosine and inosine. Am J Physiol Heart Circ Physiol 277: H1241-H1251, 1999.
Kroll K, Bukowski TR, Schwartz LM, Knoepfler D, and Bassingthwaighte JB. Capillary endothelial transport of uric acid in the guinea pig heart. Am J Physiol Heart Circ Physiol 262: H420-H431, 1992.
Kroll K, Bukowski TR, King RB, Chan IS, and Bassingthwaighte JB Enzyme holdup of xanthine in production of uric acid from hypoxanthine endothelial cells in guinea pig heart. FASEB J 7: A890, 1993.
Bassingthwaighte JB, Bukowski T, and Kroll K. Capillary transport and metabolism of hypoxanthine, xanthine and uric acid in the guinea pig heart. Am J Physiol Heart Circ Physiol (in prep)
Hofmeyr J-HS, and Cornish-Bowden A. The reversible Hill equation: How to incorporate cooperative enzymes into metabolic models. Comput Appl Biosci 13: 377-385, 1997.
Houston M, Estevez M, Chumley P, Aslan M, Marklund S, Parks D, and Freeman BA. Binding of Xanthine Oxidase to vascular endothelium. Kinetic characterization and oxidative impairment of nitric oxide-dependent signaling. J Biol Chem 274: 4985-4994, 1999.
REVISION HISTORY: Original 28dec09 by JB Bassingthwaighte derived from Model 130 Revised 30dec09 by B Jardine Update format and correct spelling 18apr10 by JBB to clarify comments and clean format 19nov11 by jbb adapt to Xa and add data. 28jun12 by BEJ, add keyword reproducible. 24dec12 by BEJ, rename variables to be consistent with paper
When citing JSim please use this reference: Butterworth E, Jardine BE, Raymond GM, Neal ML, Bassingthwaighte JB. JSim, an open-source modeling system for data analysis [v3; ref status: indexed, http://f1000r.es/3n0] F1000Research 2014, 2:288 (doi: 10.12688/f1000research.2-288.v3)


Rules and equations
- d(Ua)/dt = kpfX * EXa - kpbX * E * Ua
- Uacons = Hx0 + Xa0 + Ua0 - Hx - Xa - EHx - EXa
- E6 = Etot - EH6 - EX6
- d(EH6)/dt = kfH * H6 * E6 - kbH * EH6 - kpfH * EH6 + kpbH * E6 * X6
- kbH = KdH * kfH
- kpbH = kpfH / KpH
- KmH = (kbH + kpfH) / kfH
- d(EX6)/dt = kfX * X6 * E6 - kbX * EX6 - kpfX * EX6 + kpbX * E6 * U6
- VfmaxH = Etot * kpfH
- d(H6)/dt = kbH * EH6 - kfH * H6 * E6
- Kmbh = (kbH + kpfH) / kpbH
- d(X6)/dt = kpfH * EH6 - kpbH * E6 * X6 + kbX * EX6 - kfX * X6 * E6
- VbmaxH = Etot * kbH
- kbX = KdX * kfX
- d(U6)/dt = kpfX * EX6 - kpbX * E6 * U6
- kpbX = kpfX / KpX
- KmX = (kbX + kpfX) / kfX
- VfmaxX = Etot * kpfX
- Kmbx = (kbX + kpfX) / kpbX
- VbmaxX = Etot * kbX
- E = Etot - EHx - EXa
- d(EHx)/dt = kfH * Hx * E - kbH * EHx - kpfH * EHx + kpbH * E * Xa
- d(EXa)/dt = kfX * Xa * E - kbX * EXa - kpfX * EXa + kpbX * E * Ua
- d(Hx)/dt = kbH * EHx - kfH * Hx * E
- d(Xa)/dt = kpfH * EHx - kpbH * E * Xa + kbX * EXa - kfX * Xa * E

Parameters
KpH = 2000 uM; Ua uM; Hx uM; EHx uM; Xa uM; EXa uM; EHx0 = 0 uM; kfX = 100 1/(uM*s); Etot = 1 uM; kfH = 100 1/(uM*s); Xa0 = 0 uM; U6 = 0 uM
X6 = 0 uM; EX6 = 0 uM; kpfX = 0.71 1/s; KdX = 4.96 uM; KpX = 1000 uM; kpfH = 0.65 1/s; KdH = 2.77 uM; H6 = 0 uM; EH6 = 0 uM; EXa0 = 0 uM; Ua0 = 0 uM; Hx0 = 0 uM

Initial assignments
- Ua = Ua0
- EHx = EHx0
- EXa = EXa0
- Hx = Hx0
- Xa = Xa0